EC 3.2.1.20: alpha-glucosidase (BRENDA) (part 26 of 27)
Reaction: Hydrolysis of terminal, non-reducing (1->4)-linked alpha-D-glucose residues with release of D-glucose

Purification (continued):
- partial purification by solubilzation and ion exchange chromatography, 3.8fold, further purification via concanavalin A affinity; Entamoeba histolytica [Bravo-Torres 2004]
- purified from both Escherichia coli and Ferroplasma acidiphilum; Ferroplasma acidiphilum [Golyshina 2006]
- purified to homogeneity; Thermus thermophilus HB8, Thermus thermophilus HB27 [Alarico 2008]
- recombinant AglA 39.3fold from Escherichia coli strain BL21 by heat treatment for 15 min at 67°C, hydrophobic interaction and anion exchange chromatography, and gel filtration in presence of 150 mM NaCl; Picrophilus torridus [Angelov 2006]
- recombinant alpha-glucosidase II from Escherichia coli, 86fold; Bacillus thermoamyloliquefaciens [Kashiwabara 2000]
- recombinant enzyme; Bacillus sp. (in: Bacteria) [Nakao 1994]
- recombinant enzyme 25fold from Pichia pastoris by dia- and ultrafiltration, nickel affinity chromatography and gel filtration; Hordeum vulgare [Naested 2006]
- recombinant enzyme from Escherichia coli by ion exchange and hydroxyapatite chromatography; Saccharomyces cerevisiae [Yamamoto 2004]
- recombinant enzyme from Escherichia coli by selective and progressive thermal precipitation, 14.5fold to homogeneity; Saccharolobus solfataricus [Martino 2001]
- recombinant enzyme from Escherichia coli, by heat denaturation and ion exchange chromatography, large scale, to near homogeneity; Thermotoga maritima [Raasch 2000]
- recombinant extracellular His-tagged enzyme 1.45fold from Pichia pastoris strain GS115 culture supernatant by ultrafiltration, nickel affinity chromatography to homogeneity; Apis cerana indica [Kaewmuangmoon 2013]
- recombinant His-tagged enzyme from Escherichia coli by metal affinity chromatography; Solanum tuberosum [Taylor 2001]
- recombinant His-tagged wild-type and mutant enzymes from Escherichia coli strain BL21(DE3) by affinity chromatography and gel filtration; Caldanaerobacter subterraneus subsp. tengcongensis [Zhou 2010]
- recombinant His-tagged wild-type and mutant enzymes from Pichia pastoris by nickel affinity chromatography; Aspergillus niger [Ma 2017]
- recombinant His-tagged wild-type enzyme 5.72fold and of mutant enzyme from Escherichia coli strain BL21(DE3) by nickel affinity chromatography, ultrafiltration, desalting gel filtration, and anion exchange chromatography, to homogeneity; Alkalihalophilus pseudofirmus [Wang 2017b]
- recombinant His6-tagged C-terminal subunits ctMGAMN2 and ctMGAMN20 from Spodoptera frugiperda Sf9 cells by nickel affinity chromatography, recombinant His6-tagged N-terminal subunit ntMGAM from Drosophila S2 by cobalt affinity chromatography and ion exchange chromatography; Homo sapiens [Jones 2011]
- recombinant isozymes from Eschericia coli strain XL 1-Blue cytosol; Cronobacter sakazakii [Lehner 2006]
- recombinant N-terminally His-tagged N-terminal domain from Drosophila melanogaster S2 cells by copper affinity chromatography and ion exchange chromatography; Homo sapiens [Jones 2011]
- recombinant soluble His-tagged wild-type and mutant PalHs from Escherichia coli by ultracentrifugation, anion exchange chromatography, and gel filtration; Erwinia rhapontici [Hall 2009]
- recombinant wild-type and mutant enzymes from Escherichia coli strain JM109 by heat treatment at 55°C for 10 min, followed by anion exchange, adsorption, hydrophobic interaction chromatography, and gel filtration; Geobacillus stearothermophilus [Tsujimoto 2007]
- recombinant wild-type and selenomethionine-labeled enzyme from Escherichia coli by ammonium sulfate fractionation, ion exchange chromatography, and gel filtration; Saccharolobus solfataricus [Ernst 2005]
- recombinant wild-type and selenomethionine-labeled enzyme from Escherichia coli strain NF1830 by ammonium sulfate fractionation, ion exchange chromatography, and gel filtration; Saccharolobus solfataricus [Ernst 2006]
- rhGAA purified from the milk of transgenic Oryctolagus cuniculus; Homo sapiens [McVie-Wylie 2008]
- to homogeneity by several step-procedure; Geobacillus sp. [Shirai 2003]
- to homogeneity, by salting-out chromatography and 5 additional chromatographic steps; Apis mellifera [Nishimoto 2001]
- ultrafiltration, ethanol fraction and hydrophobic interaction chromatography; Aspergillus niger [Chen 2010]

Renaturation:
- unable to renature after thermal inactivation, extracellular enzyme and cell-wall associated enzyme; Saccharomycopsis fibuligera [Reiser 1995]

Application:
- agriculture (possilbe target in mite control); Dermatophagoides farinae, Tyroborus lini, Tyrophagus putrescentiae, Aleuroglyphus ovatus, Acarus siro, Chortoglyphus arcuatus, Carpoglyphus lactis, Caloglyphus redickorzevi, Lepidoglyphus destructor [Erban 2009]
- biotechnology (expression of the enzyme in rice plants can transduce enhanced resistance against sheath blight pathogen Rhizoctonia solani by inactivation of the RS toxin); Trichoderma viride [Shanmugam 2001]
- diagnostics (the neutral alpha-glucosidase might be a good epididymal marker); Mus musculus [Martini 2007]
- medicine (combination of biochemical and structural investigations will give a lot of information for developing enzyme enhancement therapy (EET) for Pompe disease); Homo sapiens [Yoshimizu 2008]
- medicine (enzyme activity measured at the first month after microsurgical vasoepididymostomy is an early and independent predictor of patency and natural pregnancy); Homo sapiens [Li 2019]
- medicine (enzyme inhibition as therapeutic target for diabetes, in cancer, viral infections and in lysosomal storage diseases); Rattus norvegicus [Prabhakar Reddy 2009]
- medicine (glycogen storage disease is caused by lysosomal acid alpha-glucosidase deficiency. When injected intravenously, the recombinant enzyme from mouse milk corrects the acid alpha-glucosidase deficiency in heart and skeletal muscle of glycogen storage disease type II knockout mice); Homo sapiens [Bijvoet 1998]
- medicine (inhibitors from Spiraea cantoniensis could be physiologically useful for treatment of diabetes); Rattus norvegicus [Yoshida 2008]
- medicine (inhibitors may serve as lead to develop drugs for treatment of type 2 diabetes); Geobacillus stearothermophilus [Lee 2008]
- medicine (inhibitors of alpha-glucosidase are promising candidates for the development of antitype II diabetics and anti-AIDS drugs); Saccharomyces cerevisiae, Geobacillus stearothermophilus [Ma 2008]
- medicine (one therapeutic approach for decreasing postprandial hyperglycemia is to retard absorption of glucose by inhibition of alpha-glucosidase. Bromophenols of Grateloupia elliptica have potential as natural nutraceuticals to prevent diabetes mellitus because of their high alpha-glucosidase inhibitory activity); Rattus norvegicus, Saccharomyces cerevisiae, Geobacillus stearothermophilus [Kim 2008]
- medicine (potential target for antidiabetic therapy); Saccharomyces cerevisiae [Arcelli 2010]
- medicine (recombinant enzyme is taken up by cultured fibroblasts and skeletal muscle cells from glycogenosis type II patients, and is shown to correct the storage phenotype. Endocytosed enzyme is localised to the lysosome and shows evidence of intracellular processing to a more mature form); Homo sapiens [Fuller 1995]
- medicine (target for therapy of type 2 diabetes, antitumor activites, antiviral activites); Beta vulgaris, Saccharomyces cerevisiae, Geobacillus stearothermophilus, Aspergillus niger, Zea mays, Apis mellifera, Oryza sativa, Saccharolobus solfataricus [Hakamata 2009]
- medicine (the enzyme can serve as therapeutic target for the treatment of digestive disorders or their sequelae); Homo sapiens [Eskandari 2011]
- medicine (therapeutic target for type II diabetes); Homo sapiens [Motabar 2009]
- medicine potential treatment for Pompe disease; Homo sapiens [Flanagan 2009]
- nutrition (high thermostability of the enzyme permits the transglucosylation reaction at high temperatures, which is beneficial for continous production of oligosaccharides from sucrose); Bacillus sp. (in: Bacteria) [Nakao 1994]
- nutrition (production of isomaltooligosaccharides); Aspergillus niger [Duan 1995]
- nutrition (the enzyme together with the enzyme of Brettanomyces lambicus seems to be the key factor in the overattenuation of lambic beer); Levilactobacillus brevis [De Cort 1994]
- nutrition (usage in industrial processes to hydrolyze starch, saccharification step); Saccharolobus solfataricus, Pyrococcus furiosus [Martino 2001, Chang 2001]
- nutrition feeding of maltase-glucoamylase null and wild-type mice with starch diets ad libitum and ad limitum. After ad libitum meals, null and wild-type mice have similar increases of blood glucose concentration. At low intakes, null mice have less fractional glucogenesis than wild-type mice. Null mice do not reduce fractional glucogenesis responses to ad libitum intakes demonstrating the dominant role of sucrose-isomaltase activity during full feeding; Mus musculus [Diaz-Sotomayor 2013]
- synthesis (glucose production from maltodextrins employing a thermophilic immobilized cell biocatalyst in a packed-bed reactor, biotransformation of a commercial dextrin mixture at industrial concentrations (3040%, w/v) into glucose at 75°C, achieving up to 98% conversion); Saccharolobus solfataricus [Schiraldi 2004]
- synthesis (immobilization of enzyme within agar-agar support via entrapment. The maximum immobilization efficiency of 82.77% is achieved using 4.0% agar-agar keeping the diameter of beads up to 3.0 mm. Km value of immobilized enzyme increases from 1.717 to 2.117 mM whereas Vmax decreases from 8,411 to 7,450 U/min as compared to free enzyme. The immobilization significantly increases the stability of maltase against various temperatures and immobilized maltase retains 100% of its original activity after 2 h at 50°C, whereas the free maltase only shows 60% residual activity under the same conditions. Entrapped maltase can be reused for up to 12 cycles and retains 50% of activity even after the 5th cycle. Agar entrapped maltase retains 73% of its initial activity even after 2 months when stored at 30°C); Bacillus licheniformis [Nawaz 2015]
- synthesis (the alpha-transglucosidase-producing Geobacillus stearothermophilus as a potential application technique can be successfully used to prepare industrial isomaltooligosaccharides (IMOs)); Geobacillus stearothermophilus [Chen 2018]
- synthesis (the enzyme can be potentially useful for starch hydrolysis as well for the novel synthesis of oligosaccharides in industry); Sulfurisphaera tokodaii [Park 2013]
- synthesis (the transglycosylation activity of the mutant glycosynthase produced from AglA can be used to synthesize arbutin alpha-glucosides. The glycosynthase reaction is very specific and produces a single transglycosylation compound. Therefore, it can be used to generate regiospecific glycosidic bonds); Thermoplasma acidophilum [Park 2014]

Names used:
- cf. EC 3.2.1.10; Alkalihalophilus pseudofirmus [Wang 2017b]
- enzyme belongs to the family 31 of glycosyl hydrolases; Bacillus thermoamyloliquefaciens [Kashiwabara 2000]
- the enzyme belongs to the alpha-amylase enzyme family; Apis cerana japonica [Wongchawalit 2006]
- the enzyme belongs to the alpha-glucosidase family 13; Saccharomyces cerevisiae, Geobacillus stearothermophilus [Hakamata 2005]
- the enzyme belongs to the alpha-glucosidase family 31; Saccharolobus solfataricus, Beta vulgaris, Aspergillus niger, Oryza sativa, Zea mays subsp. mays, Hordeum vulgare [Ernst 2005, Hakamata 2005, Naested 2006]
- the enzyme belongs to the family 31 of glycoside hydrolases; Homo sapiens [Jones 2011]
- the enzyme belongs to the glycoside hydrolase family 13; Geobacillus stearothermophilus [Tsujimoto 2007]
- the enzyme belongs to the glycoside hydrolase family 31, GH31; Saccharolobus solfataricus [Ernst 2006]
- the enzyme belongs to the glycosyl hydrolase family 31; Homo sapiens [Sim 2008]
- the enzyme belongs to the glycsoylhydrolase family GH4. Glycosyl hydrolase family 4, GH4 is exceptional among the 114 families in this enzyme superfamily. Members of GH4 exhibit unusual cofactor requirements for activity, and an essential cysteine residue is present at the active site; Erwinia rhapontici [Hall 2009]
- the enzyme is a family 31 glycoside hydrolase; Homo sapiens [Jones 2011]
- 6-phospho-alpha-glucosidase; Erwinia rhapontici [Hall 2009]
- AAGR-1; Caenorhabditis elegans [Sikora 2010]
- AAGR-2; Caenorhabditis elegans [Sikora 2010]
- AAGR-3; Caenorhabditis elegans [Sikora 2010]
- AAGR-4; Caenorhabditis elegans [Sikora 2010]
- acid alpha-glucosidase; Homo sapiens [Zhang 2006, Yoshimizu 2008, Wan 2008, McVie-Wylie 2008, Flanagan 2009, Schneider 2016]
- acid alpha-glucoside hydrolase; Mus musculus [Mosen 2006]
- acid GAA; Homo sapiens [Wan 2008]
- acid maltase; Homo sapiens [Wan 2008]
- acidic alpha-glucosidase; Caenorhabditis elegans [Sikora 2010]
- AG; Saccharolobus solfataricus [Ernst 2006]
- AgdB; Aspergillus nidulans [Kato 2002]
- AGL; Aspergillus niger [Ma 2017, Wang 2017a]
- AglA; Thermotoga maritima, Picrophilus torridus, Thermoplasma acidophilum, Sinorhizobium meliloti, Aspergillus niger [Raasch 2000, Angelov 2006, Park 2014, Willis 1999, Seo 2011, Hwang 2012, Casa-Villegas 2017]
- aGlu; Aspergillus niger [Zhao 2017]
- alglucosidase alfa; Homo sapiens [Yoshimizu 2008, McVie-Wylie 2008]
- alpha-1,4-glucosidase; Bacillus thuringiensis serovar kurstaki, Geobacillus stearothermophilus [Rowe 2004, Tsujimoto 2007]
- alpha-D-glucosidase; Aplysia fasciata [Andreotti 2006]
- alpha-D-glucoside glucohydrolase; Bifidobacterium longum subsp. Longum [Kim 2017]
- alpha-GD; Saccharomyces cerevisiae [Yang 2016]
- alpha-glucosid-specific GH4 enzyme; Erwinia rhapontici [Hall 2009]
- alpha-glucosidase; Saccharomyces cerevisiae, Homo sapiens, Rattus norvegicus, Thermus thermophilus HB8, Thermus thermophilus HB27, Geobacillus stearothermophilus, Geobacillus sp., Geobacillus sp. HTA-462, Chilo suppressalis, Erwinia rhapontici, Aspergillus niveus, Dermatophagoides farinae, Tyroborus lini, Tyrophagus putrescentiae, Aleuroglyphus ovatus, Acarus siro, Chortoglyphus arcuatus, Carpoglyphus lactis, Caloglyphus redickorzevi, Lepidoglyphus destructor, Beta vulgaris, Aspergillus niger, Zea mays, Apis mellifera, Oryza sativa, Saccharolobus solfataricus, Caldanaerobacter subterraneus subsp. tengcongensis MB4, Caenorhabditis elegans, Rhodnius prolixus [Liu 2008, Park 2008, Ngoupayo 2008, Yoshimizu 2008, Yoshida 2008, Alarico 2008, Ma 2008, Atta-ur-Rahman 2008, Coleri 2009, Lee 2008, Kim 2008, Hou 2008, Shirai 2008, Zibaee 2009, Hall 2009, Motabar 2009, da Silva 2009, Wu 2010, Erban 2009, Prabhakar Reddy 2009, Wu 2009a, Arcelli 2010, Hakamata 2009, Li 2009, Ryu 2010]
- alpha-glucosidase; further papers [Chen 2010, Adisakwattana 2009, Zhou 2009, Sikora 2010, Mury 2009, Wu 2009b]
- alpha-glucosidase B; Aspergillus nidulans [Kato 2002]

References:
[Fuller 1995] Fuller, M.; van der Ploeg, A.; Reuser, A.J.J.; Anson, D.S.; Hopwood, J.J. Isolation and characterisation of a recombinant, precursor form of lysosomal acid alpha-glucosidase (1995), Eur. J. Biochem., 234, 903-909.
[Reiser 1995] Reiser, V.; Gasperik, J. Purification and characterization of the cell-wall-associated and extracellular alpha-glucosidase from Saccharomyces fibuligera (1995), Biochem. J., 308, 753-760.
[Bijvoet 1998] Bijvoet, A.G.A.; Kroos, M.A.; Pieper, F.R.; van der Vliet, M.; de Boer, H.; van der Ploeg, A.T.; Verbeet, M.P.; Reuser, A.J.J. Recombinant human acid alpha-glucosidase: high level production in mouse milk, biochemical characteristics, correction of enzyme deficiency in GSDII KO mice (1998), Hum. Mol. Genet., 7, 1815-1824.
[Duan 1995] Duan, K.J.; Sheu, D.C.; Lin, C.T. Transglucosylation of a fungal alpha-glucosidase. The enzyme properties and correlation of isomaltooligosaccharide production (1995), Ann. N. Y. Acad. Sci., 750, 325-328.
[Nakao 1994] Nakao, M.; Nakayama, T.; Harada, M.; Kakudo, A.; Ikemoto, H.; Kobayashi, S.; Shibano, Y. Purification and characterization of a Bacillus sp. SAM1606 thermostable alpha-glucosidase with transglucosylation activity (1994), Appl. Microbiol. Biotechnol., 41, 337-343.
[De Cort 1994] De Cort, S.; Shantha Kumara, H.M.C.; Verachtert, H. Localization and characterization of alpha-glucosidase activity in Lactobacillus brevis (1994), Appl. Environ. Microbiol., 60, 3074-3078.
[Shirai 2003] Shirai, T.; Hung, V.S.; Akita, M.; Hatada, Y.; Ito, S.; Horikoshi, K. Crystallization and preliminary X-ray study of alpha-glucosidase from Geobacillus sp strain HTA-462, one of the deepest sea bacteria (2003), Acta Crystallogr. Sect. D, 59, 1278-1279.
[Kato 2002] Kato, N.; Suyama, S.; Shirokane, M.; Kato, M.; Kobayashi, T.; Tsukagoshi, N. Novel alpha-glucosidase from Aspergillus nidulans with strong transglycosylation activity (2002), Appl. Environ. Microbiol., 68, 1250-1256.
[Kashiwabara 2000] Kashiwabara, S.I.; Azuma, S.; Tsuduki, M.; Suzuki, Y. The primary structure of the subunit in Bacillus thermoamyloliquefaciens KP1071 molecular weight 540,000 homohexameric alpha-glucosidase II belonging to the glycosyl hydrolase family 31 (2000), Biosci. Biotechnol. Biochem., 64, 1379-1393.
[Nishimoto 2001] Nishimoto, M.; Kubota, M.; Tsuji, M.; Mori, H.; Kimura, A.; Matsui, H.; Chiba, S. Purification and substrate specificity of honeybee, Apis mellifera L., alpha-glucosidase III (2001), Biosci. Biotechnol. Biochem., 65, 1610-1616.
[Raasch 2000] Raasch, C.; Streit, W.; Schanzer, J.; Bibel, M.; Gosslar, U.; Liebl, W. Thermotoga maritima AglA, an extremely thermostable NAD+-, Mn2+-, and thiol-dependent alpha-glucosidase (2000), Extremophiles, 4, 189-200.
[Bravo-Torres 2004] Bravo-Torres, J.C.; Villagomez-Castro, J.C.; Calvo-Mendez, C.; Flores-Carreon, A.; Lopez-Romero, E. Purification and biochemical characterisation of a membrane-bound alpha-glucosidase from the parasite Entamoeba histolytica (2004), Int. J. Parasitol., 34, 455-462.
[Shanmugam 2001] Shanmugam, V.; Sriram, S.; Babu, S.; Nandakumar, R.; Raguchander, T.; Balasubramanian, P.; Samiyappan, R. Purification and characterization of an extracellular alpha-glucosidase protein from Trichoderma viride which degrades a phytotoxin associated with sheath blight disease in rice (2001), J. Appl. Microbiol., 90, 320-329.
[Martino 2001] Martino, A.; Schiraldi, C.; Fusco, S.; Di Lernia, I.; Costabile, T.; Pellicano, T.; Marotta, M.; Generoso, M.; van der Oost, J.; Sensen, C.W.; Charlebois, R.L.; Moracci, M.; Rossi, M.; De Rosa, M. Properties of the recombinant alpha-glucosidase from Sulfolobus solfataricus in relation to starch processing (2001), J. Mol. Catal. B, 11, 787-794.
[Chang 2001] Chang, S.T.; Parker, K.N.; Bauer, M.W.; Kelly, R.M. alpha-Glucosidase from Pyrococcus furiosus (2001), Methods Enzymol., 330, 260-269.
[Taylor 2001] Taylor, M.A.; Ross, H.A.; McRae, D.; Wright, F.; Viola, R.; Davies, H.V. Copy-DNA cloning and characterisation of a potato alpha-glucosidase: expression in Escherichia coli and effects of down-regulation in transgenic potato (2001), Planta, 213, 258-264.
[Ernst 2005] Ernst, H.A.; Willemoes, M.; Lo Leggio, L.; Leonard, G.; Blum, P.; Larsen, S. Characterization of different crystal forms of the alpha-glucosidase MalA from Sulfolobus solfataricus (2005), Acta Crystallogr. Sect. F, 61, 1039-1042.
[Rowe 2004] Rowe, G.E.; Margaritis, A. Enzyme kinetic properties of alpha-1,4-glucosidase in Bacillus thuringiensis (2004), Biochem. Eng. J., 17, 121-128.
[Hakamata 2005] Hakamata, W.; Muroi, M.; Kadokura, K.; Nishio, T.; Oku, T.; Kimura, A.; Chiba, S.; Takatsuki, A. Aglycon specificity profiling of alpha-glucosidases using synthetic probes (2005), Bioorg. Med. Chem. Lett., 15, 1489-1492.
[Yamamoto 2004] Yamamoto, K.; Nakayama, A.; Yamamoto, Y.; Tabata, S. Val216 decides the substrate specificity of alpha-glucosidase in Saccharomyces cerevisiae (2004), Eur. J. Biochem., 271, 3414-3420.
[Andreotti 2006] Andreotti, G.; Giordano, A.; Tramice, A.; Mollo, E.; Trincone, A. Hydrolyses and transglycosylations performed by purified alpha-D-glucosidase of the marine mollusc Aplysia fasciata (2006), J. Biotechnol., 122, 274-284.
[Ernst 2006] Ernst, H.A.; Lo Leggio, L.; Willemoes, M.; Leonard, G.; Blum, P.; Larsen, S. Structure of the Sulfolobus solfataricus alpha-glucosidase: implications for domain conservation and substrate recognition in GH31 (2006), J. Mol. Biol., 358, 1106-1124.
[Naested 2006] Naested, H.; Kramhoft, B.; Lok, F.; Bojsen, K.; Yu, S.; Svensson, B. Production of enzymatically active recombinant full-length barley high pI alpha-glucosidase of glycoside family 31 by high cell-density fermentation of Pichia pastoris and affinity purification (2006), Protein Expr. Purif., 46, 56-63.
[Wongchawalit 2006] Wongchawalit, J.; Yamamoto, T.; Nakai, H.; Kim, Y.M.; Sato, N.; Nishimoto, M.; Okuyama, M.; Mori, H.; Saji, O.; Chanchao, C.; Wongsiri, S.; Surarit, R.; Svasti, J.; Chiba, S.; Kimura, A. Purification and characterization of alpha-glucosidase I from Japanese honeybee (Apis cerana japonica) and molecular cloning of its cDNA (2006), Biosci. Biotechnol. Biochem., 70, 2889-2898.
[Zhang 2006] Zhang, H.; Kallwass, H.; Young, S.P.; Carr, C.; Dai, J.; Kishnani, P.S.; Millington, D.S.; Keutzer, J.; Chen, Y.T.; Bali, D. Comparison of maltose and acarbose as inhibitors of maltase-glucoamylase activity in assaying acid alpha-glucosidase activity in dried blood spots for the diagnosis of infantile Pompe disease (2006), Genet. Med., 8, 302-306.
[Angelov 2006] Angelov, A.; Putyrski, M.; Liebl, W. Molecular and biochemical characterization of alpha-glucosidase and alpha-mannosidase and their clustered genes from the thermoacidophilic archaeon Picrophilus torridus (2006), J. Bacteriol., 188, 7123-7131.
[Tsujimoto 2007] Tsujimoto, Y.; Tanaka, H.; Takemura, R.; Yokogawa, T.; Shimonaka, A.; Matsui, H.; Kashiwabara, S.; Watanabe, K.; Suzuki, Y. Molecular determinants of substrate recognition in thermostable alpha-glucosidases belonging to glycoside hydrolase family 13 (2007), J. Biochem., 142, 87-93.
[Mosen 2006] Mosen, H.; Salehi, A.; Henningsson, R.; Lundquist, I. Nitric oxide inhibits, and carbon monoxide activates, islet acid alpha-glucoside hydrolase activities in parallel with glucose-stimulated insulin secretion (2006), J. Endocrinol., 190, 681-693.
[Sim 2008] Sim, L.; Quezada-Calvillo, R.; Sterchi, E.E.; Nichols, B.L.; Rose, D.R. Human intestinal maltase-glucoamylase: crystal structure of the N-terminal catalytic subunit and basis of inhibition and substrate specificity (2008), J. Mol. Biol., 375, 782-792.
[Martini 2007] Martini, A.C.; Molina, R.I.; Vincenti, L.M.; Santillan, M.E.; Stutz, G.; Ruiz, R.D.; Fiol de Cuneo, M. Neutral alpha-glucosidase activity in mouse: a marker of epididymal function? (2007), Reprod. Fertil. Dev., 19, 563-568.
[Lehner 2006] Lehner, A.; Riedel, K.; Rattei, T.; Ruepp, A.; Frishman, D.; Breeuwer, P.; Diep, B.; Eberl, L.; Stephan, R. Molecular characterization of the alpha-glucosidase activity in Enterobacter sakazakii reveals the presence of a putative gene cluster for palatinose metabolism (2006), Syst. Appl. Microbiol., 29, 609-625.
[Liu 2008] Liu, Y.; Ke, Z.; Cui, J.; Chen, W.H.; Ma, L.; Wang, B. Synthesis, inhibitory activities, and QSAR study of xanthone derivatives as alpha-glucosidase inhibitors (2008), Bioorg. Med. Chem., 16, 7185-7192.
[Park 2008] Park, H.; Hwang, K.Y.; Kim, Y.H.; Oh, K.H.; Lee, J.Y.; Kim, K. Discovery and biological evaluation of novel alpha-glucosidase inhibitors with in vivo antidiabetic effect (2008), Bioorg. Med. Chem. Lett., 18, 3711-3715.
[Ngoupayo 2008] Ngoupayo, J.; Tabopda, T.K.; Ali, M.S.; Tsamo, E. alpha-Glucosidase inhibitors from Garcinia brevipedicellata (Clusiaceae) (2008), Chem. Pharm. Bull., 56, 1466-1469.
[Yoshimizu 2008] Yoshimizu, M.; Tajima, Y.; Matsuzawa, F.; Aikawa, S.; Iwamoto, K.; Kobayashi, T.; Edmunds, T.; Fujishima, K.; Tsuji, D.; Itoh, K.; Ikekita, M.; Kawashima, I.; Sugawara, K.; Ohyanagi, N.; Suzuki, T.; Togawa, T.; Ohno, K.; Sakuraba, H. Binding parameters and thermodynamics of the interaction of imino sugars with a recombinant human acid alpha-glucosidase (alglucosidase alfa): insight into the complex formation mechanism (2008), Clin. Chim. Acta, 391, 68-73.
[Yoshida 2008] Yoshida, K.; Hishida, A.; Iida, O.; Hosokawa, K.; Kawabata, J. Flavonol caffeoylglycosides as alpha-glucosidase inhibitors from Spiraea cantoniensis flower (2008), J. Agric. Food Chem., 56, 4367-4371.
[Alarico 2008] Alarico, S.; da Costa, M.S.; Empadinhas, N. Molecular and physiological role of the trehalose-hydrolyzing alpha-glucosidase from Thermus thermophilus HB27 (2008), J. Bacteriol., 190, 2298-2305.
[Ma 2008] Ma, C.M.; Hattori, M.; Daneshtalab, M.; Wang, L. Chlorogenic acid derivatives with alkyl chains of different lengths and orientations: potent alpha-glucosidase inhibitors (2008), J. Med. Chem., 51, 6188-6194.
[Atta-ur-Rahman 2008] Atta-ur-Rahman, F.A.; Zareen, S.; Choudhary, M.I.; Akhtar, M.N.; Khan, S.N. alpha-Glucosidase inhibitory activity of triterpenoids from Cichorium intybus (2008), J. Nat. Prod., 71, 910-913.
[Wan 2008] Wan, L.; Lee, C.C.; Hsu, C.M.; Hwu, W.L.; Yang, C.C.; Tsai, C.H.; Tsai, F.J. Identification of eight novel mutations of the acid alpha-glucosidase gene causing the infantile or juvenile form of glycogen storage disease type II (2008), J. Neurol., 255, 831-838.
[Coleri 2009] Coleri, A.; Cokmus, C.; Ozcan, B.; Akkoc, N.; Akcelik, M. Isolation of alpha-glucosidase-producing thermophilic bacilli from hot springs of Turkey (2009), Mikrobiologiia, 78, 68-78.
[McVie-Wylie 2008] McVie-Wylie, A.J.; Lee, K.L.; Qiu, H.; Jin, X.; Do, H.; Gotschall, R.; Thurberg, B.L.; Rogers, C.; Raben, N.; OCallaghan, M.; Canfield, W.; Andrews, L.; McPherson, J.M.; Mattaliano, R.J. Biochemical and pharmacological characterization of different recombinant acid alpha-glucosidase preparations evaluated for the treatment of Pompe disease (2008), Mol. Genet. Metab., 94, 448-455.
[Lee 2008] Lee, S.S.; Lin, H.C.; Chen, C.K. Acylated flavonol monorhamnosides, alpha-glucosidase inhibitors, from Machilus philippinensis (2008), Phytochemistry, 69, 2347-2353.
[Kim 2008] Kim, K.Y.; Nam, K.A.; Kurihara, H.; Kim, S.M. Potent alpha-glucosidase inhibitors purified from the red alga Grateloupia elliptica (2008), Phytochemistry, 69, 2820-2825.
[Hou 2008] Hou, W.; Li, Y.; Zhang, Q.; Wei, X.; Peng, A.; Chen, L.; Wei, Y. Triterpene acids isolated from Lagerstroemia speciosa leaves as alpha-glucosidase inhibitors (2008), Phytother. Res., 23, 614-618.
[Shirai 2008] Shirai, T.; Hung, V.S.; Morinaka, K.; Kobayashi, T.; Ito, S. Crystal structure of GH13 alpha-glucosidase GSJ from one of the deepest sea bacteria (2008), Proteins, 73, 126-133.
[Zibaee 2009] Zibaee, A.; Bandani, A.R.; Ramzi, S. Enzymatic properties of alpha- and beta-glucosidases extracted from midgut and salivary glands of rice striped stem borer, Chilo suppressalis Walker (Lepidoptera: Pyralidae) (2009), C. R. Biol., 332, 633-641.
[Hall 2009] Hall, B.G.; Pikis, A.; Thompson, J. Evolution and biochemistry of family 4 glycosidases: implications for assigning enzyme function in sequence annotations (2009), Mol. Biol. Evol., 26, 2487-2497.
[Motabar 2009] Motabar, O.; Shi, Z.D.; Goldin, E.; Liu, K.; Southall, N.; Sidransky, E.; Austin, C.P.; Griffiths, G.L.; Zheng, W. A new resorufin-based alpha-glucosidase assay for high-throughput screening (2009), Anal. Biochem., 390, 79-84.
[da Silva 2009] da Silva, T.M.; Michelin, M.; Damasio, A.R.; Maller, A.; Almeida, F.B.; Ruller, R.; Ward, R.J.; Rosa, J.C.; Jorge, J.A.; Terenzi, H.F.; Polizeli, M.d.e..L. Purification and biochemical characterization of a novel alpha-glucosidase from Aspergillus niveus (2009), Antonie van Leeuwenhoek, 96, 569-578.
[Wu 2010] Wu, X.Q.; Wang, J.; Lue, Z.R.; Tang, H.M.; Park, D.; Oh, S.H.; Bhak, J.; Shi, L.; Park, Y.D.; Zou, F. Alpha-glucosidase folding during urea denaturation: enzyme kinetics and computational prediction (2010), Appl. Biochem. Biotechnol., 160, 1341-1355.
[Erban 2009] Erban, T.; Erbanova, M.; Nesvorna, M.; Hubert, J. The importance of starch and sucrose digestion in nutritive biology of synanthropic acaridid mites: alpha-amylases and alpha-glucosidases are suitable targets for inhibitor-based strategies of mite control (2009), Arch. Insect Biochem. Physiol., 71, 139-158.
[Prabhakar Reddy 2009] Prabhakar Reddy, P.; Tiwari, A.K.; Ranga Rao, R.; Madhusudhana, K.; Rama Subba Rao, V.; Ali, A.Z.; Suresh Babu, K.; Madhusudana Rao, J. New Labdane diterpenes as intestinal alpha-glucosidase inhibitor from antihyperglycemic extract of Hedychium spicatum (Ham. Ex Smith) rhizomes (2009), Bioorg. Med. Chem. Lett., 19, 2562-2565.
[Wu 2009a] Wu, Y.; Yang, J.H.; Dai, G.F.; Liu, C.J.; Tian, G.Q.; Ma, W.Y.; Tao, J.C. Stereoselective synthesis of bioactive isosteviol derivatives as alpha-glucosidase inhibitors (2009), Bioorg. Med. Chem., 17, 1464-1473.
[Arcelli 2010] Arcelli, A.; Balducci, D.; Porzi, G.; Sandri, M. Chiral piperazine-2,5-dione derivatives as effective alpha-glucosidase inhibitors. Part 4 (2010), Chem. Biodivers., 7, 225-228.
[Hakamata 2009] Hakamata, W.; Kurihara, M.; Okuda, H.; Nishio, T.; Oku, T. Design and screening strategies for alpha-glucosidase inhibitors based on enzymological information (2009), Curr. Top. Med. Chem., 9, 3-12.
[Flanagan 2009] Flanagan, J.J.; Rossi, B.; Tang, K.; Wu, X.; Mascioli, K.; Donaudy, F.; Tuzzi, M.R.; Fontana, F.; Cubellis, M.V.; Porto, C.; Benjamin, E.; Lockhart, D.J.; Valenzano, K.J.; Andria, G.; Parenti, G.; Do, H.V. The pharmacological chaperone 1-deoxynojirimycin increases the activity and lysosomal trafficking of multiple mutant forms of acid alpha-glucosidase (2009), Hum. Mutat., 30, 1683-1692.
[Li 2009] Li, Y.Q.; Zhou, F.C.; Gao, F.; Bian, J.S.; Shan, F. Comparative evaluation of quercetin, isoquercetin and rutin as inhibitors of alpha-glucosidase (2009), J. Agric. Food Chem., 57, 11463-11468.
[Ryu 2010] Ryu, H.W.; Lee, B.W.; Curtis-Long, M.J.; Jung, S.; Ryu, Y.B.; Lee, W.S.; Park, K.H. Polyphenols from Broussonetia papyrifera displaying potent alpha-glucosidase inhibition (2010), J. Agric. Food Chem., 58, 202-208.
[Chen 2010] Chen, D.L.; Tong, X.; Chen, S.W.; Chen, S.; Wu, D.; Fang, S.G.; Wu, J.; Chen, J. Heterologous expression and biochemical characterization of alpha-glucosidase from Aspergillus niger by Pichia pastroris (2010), J. Agric. Food Chem., 58, 4819-4824.
[Adisakwattana 2009] Adisakwattana, S.; Chantarasinlapin, P.; Thammarat, H.; Yibchok-Anun, S. A series of cinnamic acid derivatives and their inhibitory activity on intestinal alpha-glucosidase (2009), J. Enzyme Inhib. Med. Chem., 24, 1194-1200.
[Zhou 2009] Zhou, C.; Xue, Y.; Zhang, Y.; Zeng, Y.; Ma, Y. Recombinant expression and characterization of Thermoanaerobacter tengcongensis thermostable alpha-glucosidase with regioselectivity for high yield isomaltooligosaccharides synthesis (2009), J. Microbiol. Biotechnol., 19, 1547-1556.
[Sikora 2010] Sikora, J.; Urinovská, J.; Majer, F.; Poupetová, H.; Hlavatá, J.; Kostrouchová, M.; Ledvinová, J.; Hrebícek, M. Bioinformatic and biochemical studies point to AAGR-1 as the ortholog of human acid alpha-glucosidase in Caenorhabditis elegans (2010), Mol. Cell. Biochem., 341, 51-63.
[Mury 2009] Mury, F.B.; da Silva, J.R.; Ferreira, L.S.; dos Santos Ferreira, B.; de Souza-Filho, G.A.; de Souza-Neto, J.A.; Ribolla, P.E.; Silva, C.P.; do Nascimento, V.V.; Machado, O.L.; Berbert-Molina, M.A.; Dansa-Petretski, M. Alpha-glucosidase promotes hemozoin formation in a blood-sucking bug: an evolutionary history (2009), PLoS ONE, 4, e6966.
[Wu 2009b] Wu, X.Q.; Xu, H.; Yue, H.; Liu, K.Q.; Wang, X.Y. Inhibition kinetics and the aggregation of alpha-glucosidase by different denaturants (2009), Protein J., 28, 448-456.
[Jones 2011] Jones, K.; Sim, L.; Mohan, S.; Kumarasamy, J.; Liu, H.; Avery, S.; Naim, H.Y.; Quezada-Calvillo, R.; Nichols, B.L.; Pinto, B.M.; Rose, D.R. Mapping the intestinal alpha-glucogenic enzyme specificities of starch digesting maltase-glucoamylase and sucrase-isomaltase (2011), Bioorg. Med. Chem., 19, 3929-3934.
[Eskandari 2011] Eskandari, R.; Jones, K.; Rose, D.R.; Pinto, B.M. Selectivity of 3-O-methylponkoranol for inhibition of N- and C-terminal maltase glucoamylase and sucrase isomaltase, potential therapeutics for digestive disorders or their sequelae (2011), Bioorg. Med. Chem. Lett., 21, 6491-6494.
[Zhou 2010] Zhou, C.; Xue, Y.; Ma, Y. Enhancing the thermostability of alpha-glucosidase from Thermoanaerobacter tengcongensis MB4 by single proline substitution (2010), J. Biosci. Bioeng., 110, 12-17.
[Park 2013] Park, J.E.; Park, S.H.; Woo, J.Y.; Hwang, H.S.; Cha, J.; Lee, H. Enzymatic properties of a thermostable alpha-glucosidase from acidothermophilic crenarchaeon Sulfolobus tokodaii strain 7 (2013), J. Microbiol. Biotechnol., 23, 56-63.
[Schiraldi 2004] Schiraldi, C.; Martino, A.; Costabile, T.; Generoso, M.; Marotta, M.; De Rosa, M. Glucose production from maltodextrins employing a thermophilic immobilized cell biocatalyst in a packed-bed reactor (2004), Enzyme Microb. Technol., 34, 415-421.
[Nawaz 2015] Nawaz, M.; Karim, A.; Aman, A.; Marchetti, R.; Qader, S.; Molinaro, A. Continuous degradation of maltose: improvement in stability and catalytic properties of maltase (alpha-glucosidase) through immobilization using agar-agar gel as a support (2015), Bioprocess Biosyst. Eng., 38, 631-638.
[Golyshina 2006] Golyshina, O.V.; Golyshin, P.N.; Timmis, K.N.; Ferrer, M. The 'pH optimum anomaly' of intracellular enzymes of Ferroplasma acidiphilum (2006), Environ. Microbiol., 8, 416-425.
[Diaz-Sotomayor 2013] Diaz-Sotomayor, M.; Quezada-Calvillo, R.; Avery, S.E.; Chacko, S.K.; Yan, L.K.; Lin, A.H.; Ao, Z.H.; Hamaker, B.R.; Nichols, B.L. Maltase-glucoamylase modulates gluconeogenesis and sucrase-isomaltase dominates starch digestion glucogenesis (2013), J. Pediatr. Gastroenterol. Nutr., 57, 704-712.
[Kaewmuangmoon 2013] Kaewmuangmoon, J.; Kilaso, M.; Leartsakulpanich, U.; Kimura, K.; Kimura, A.; Chanchao, C. Expression of a secretory alpha-glucosidase II from Apis cerana indica in Pichia pastoris and its characterization (2013), BMC Biotechnol., 13, 16.
[Park 2014] Park, I.; Lee, H.; Cha, J. Glycoconjugates synthesized via transglycosylation by a thermostable alpha-glucosidase from Thermoplasma acidophilum and its glycosynthase mutant (2014), Biotechnol. Lett., 36, 789-796 .
[Willis 1999] Willis, L.; Walker, G. A novel Sinorhizobium meliloti operon encodes an alpha-glucosidase and a periplasmic-binding-protein-dependent transport system for alpha-glucosides (1999), J. Bacteriol., 181, 4176-4184 .
[Seo 2011] Seo, S.; Choi, K.; Hwang, S.; Kim, J.; Park, C.; Rho, J.; Cha, J. Characterization of the catalytic and kinetic properties of a thermostable Thermoplasma acidophilum alpha-glucosidase and its transglucosylation reaction with arbutin (2011), J. Mol. Catal. B, 72, 305-312 .
[Hwang 2012] Hwang, S.; Seo, S.; Park, I.; Choi, K.; Kim, D.; Cha, J. Improvement of transglycosylation efficiency using a glycosynthase mutant derived from Thermoplasma acidophilum alpha-glucosidase (2012), Korean J. Microbiol. Biotechnol., 40, 104-110 .
[Yang 2016] Yang, H.; Chan, A.L.; LaVallo, V.; Cheng, Q. Quantitation of alpha-glucosidase activity using fluorinated carbohydrate array and MALDI-TOF-MS (2016), ACS Appl. Mater. Interfaces, 8, 2872-2878 .
[Casa-Villegas 2017] Casa-Villegas, M.; Marin-Navarro, J.; Polaina, J. Synthesis of isomaltooligosaccharides by Saccharomyces cerevisiae cells expressing Aspergillus niger alpha-glucosidase (2017), ACS omega, 2, 8062-8068 .
[Li 2019] Li, J.P.; Zhang, X.Z.; Wu, J.G.; Liang, Z.Y.; Tian, Y.H.; Chen, C.; Tang, Y.G.; Zhang, F.B. Seminal plasma neutral alpha-glucosidase activity as an early predictor of patency and natural pregnancy after microsurgical vasoepididymostomy (2019), Andrologia, 2019, e13235 .
[Ma 2017] Ma, M.; Okuyama, M.; Sato, M.; Tagami, T.; Klahan, P.; Kumagai, Y.; Mori, H.; Kimura, A. Effects of mutation of Asn694 in Aspergillus niger alpha-glucosidase on hydrolysis and transglucosylation (2017), Appl. Microbiol. Biotechnol., 101, 6399-6408 .
[Wang 2017a] Wang, J.; Li, W.; Niu, D.; Singh, S.; Lu, F.; Liu, X. Improved synthesis of isomaltooligosaccharides using immobilized alpha-glucosidase in organic-aqueous media (2017), Food Sci. Biotechnol., 26, 731-738 .
[Wang 2017b] Wang, S.; Wang, Q.; Zhou, Y.; Lu, Z.; Zhang, G.; Ma, Y. A new GH13 alpha-glucosidase from alkaliphilic Bacillus pseudofirmus 703 with both exo-alpha-1, 4-glucosidase and oligo-1, 6-glucosidase activities toward amylopectin (2017), Int. J. Biol. Macromol., 101, 973-982 .
[Kim 2017] Kim, N.R.; Jeong, D.W.; Ko, D.S.; Shim, J.H. Characterization of novel thermophilic alpha-glucosidase from Bifidobacterium longum (2017), Int. J. Biol. Macromol., 99, 594-599 .
[Zhao 2017] Zhao, N.; Xu, Y.; Wang, K.; Zheng, S. Synthesis of isomalto-oligosaccharides by Pichia pastoris displaying the Aspergillus niger alpha-glucosidase (2017), J. Agric. Food Chem., 65, 9468-9474 .
[Schneider 2016] Schneider, J.L.; Balu-Iyer, S.V. Phosphatidylserine converts immunogenic recombinant human acid alpha-glucosidase to a tolerogenic form in a mouse model of Pompe disease (2016), J. Pharm. Sci., 105, 3097-3104 .
[Chen 2018] Chen, P.; Xu, R.; Wang, J.; Wu, Z.; Yan, L.; Zhao, W.; Liu, Y.; Ma, W.; Shi, X.; Li, H. Starch biotransformation into isomaltooligosaccharides using thermostable alpha-glucosidase from Geobacillus stearothermophilus (2018), PeerJ, 6, e5086 .